Reaction: 400 PMF [side 1] + superoxide [side 2] + 800 Cytochrome c3 [side 2] + 398 H2O [side 2] = 400 PMF [side 2] + 800 Cytochrome c2 [side 2] + 200 O2 [side 2]
Not balanced or not checked. Transport between compartments.
Compounds:
- PMF (MNXM01; mnx:PMF), H, charge 1, SMILES [H+]
- superoxide (MNXM1107906; chebi:18421), O2, charge -1, SMILES [O][O-]
- Cytochrome c3 (MNXM731953; seedM:cpd00109), C42H42FeN8O8S2*4, charge -1, SMILES [*]NC(=O)[C@H](CSC(C)C1=C(C)C2=N/C1=C\C1=C(C)C(CCC(=O)[O-])=C3/C=C4\N=C(/C=C5/C(C)=C(C(C)SC[C@H](NC([*])=O)C(=O)N[*])/C(=C/2)N5[Fe+]N13)C(C)=C4CCC(=O)[O-])NC([*])=O
- H2O (WATER; mnx:WATER), H2O, charge 0, SMILES [H]O[H]
- Cytochrome c2 (MNXM731962; seedM:cpd00110), C42H42FeN8O8S2*4, charge -2, SMILES [*]NC(=O)[C@H](CSC(C)C1=C(C)C2=N/C1=C\C1=C(C)C(CCC(=O)[O-])=C3/C=C4\N=C(/C=C5/C(C)=C(C(C)SC[C@H](NC([*])=O)C(=O)N[*])/C(=C/2)N5[Fe]N13)C(C)=C4CCC(=O)[O-])NC([*])=O
- O2 (MNXM735438; chebi:15379), O2, charge 0, SMILES O=O

The same reaction in each source database:
- ModelSEED: O2 [inside] + 5.98 H+ [inside] + 4 Cytochrome c2+ [inside] = 1.99 H2O [inside] + 2 H+ [outside] + 4 Cytochrome c3+ [inside] + 0.005 O2- [inside]

Names: CYOO_HP; cytochromec553oxidase-Hpylori
EC numbers: 1.9.3.1 (Transferred entry: 7.1.1.9)
Source identifiers: ModelSEED rxn10947
MetaNetX MNXR144741
